Type: synthetic organic

Targets:
- mGlu5 receptor [Grm5] (allosteric modulator, negative; pKd 7.3; rat; PMID 16040814)
- mGlu5 receptor [GRM5] (allosteric modulator, negative; pKd 7.5; human; PMID 16040814)

Ligand: [3H]fenobam